Organism: Homo sapiens
Source: DIANA-TarBase

Experimentally supported targets (349):
ABCA12, ADRA2A, AFF4, AGO1, AGO2, AHI1, AHNAK, AHR, AKT1S1, ALDH2, AMOTL1, ANKRA2, AP3B1, ARHGEF28, ARID4B, ARID5B, ARLN, ASAP2, ASB1, ASH1L, ATL2, ATP6V1C1, ATXN7L3B, AVEN, AVL9,
B4GALT4, BAZ2B, BCL10, BCL6, BDKRB2, BIRC2, BIRC3, BRCA2, BRD4, BRWD1, BRWD3, BTLA, BTRC, C2CD2, C2CD3, C6orf136, CAMK2D, CAND1, CAPRIN1, CAPZA1, CARNMT1, CASP4, CCDC43, CCDC47, CCDC71L,
CCNT2, CD226, CD99, CDC27, CDK6, CELF3, CFL2, CHD9, CHORDC1, CLN8, CMAS, CMTR2, CNNM4, CPE, CPT2, CRMP1, CTHRC1, CUL2, CUL5, CXCL6, CYFIP2, DCTN4, DCUN1D3, DDAH1, DDIT4,
DDX5, DENND4C, DENND5B, DGKH, DHX36, DLG5, DMAC2, DPYSL2, DYNLT1, E2F7, EEA1, ELL2, ELOVL5, EML4, EPAS1, EPG5, ERLIN1, ETAA1, EXOC2, FAF2, FAM120A, FAM43A, FAP, FAT1, FBXO30,
FBXO45, FCHSD2, FHIP2A, FRMD6, FUCA1, GALNT1, GALNT2, GALNT3, GALNT7, GARRE1, GCNT3, GFM1, GFPT2, GIGYF1, GIGYF2, GLCCI1, GLS, GNA13, GNAI2, GNPDA1, GOLGA8B, GPX3, H6PD, HABP4, HAS2,
HBS1L, HLA-DRA, HNRNPM, HSP90AA1, HSPA5, HYCC1, IFNGR2, IGF2R, IKZF2, INSIG1, IPO7, IQCB1, JADE3, JPT2, JUNB, KIAA0040, KLF9, KLHL5, LCOR, LEMD3, LHFPL2, LMBR1, LNPEP, LPCAT1, LRP6,
LRRC8D, LSS, MAFG, MAN1A2, MAP3K7, MAZ, MFSD11, MICAL2, MIER3, MIGA2, MLXIP, MSL2, MTRNR2L10, MTRNR2L3, MTRNR2L6, MYH9, MYSM1, NAPG, NAV1, NDEL1, NDUFS2, NEDD4, NEUROD1, NID1, NIPBL,
NOTCH1, NOVA1, NR3C1, NT5DC3, NUP35, OSBPL3, PABPC1, PANK3, PAPOLA, PARP1, PCLAF, PDE7A, PDGFRB, PDP2, PDSS2, PER2, PFN2, PGM1, PHACTR2, PHF10, PHF20, PHIP, PHLDB2, PHTF2, PICALM,
PIGA, PIP4K2B, PLA2G12A, PLAA, PLAGL2, PLBD2, PLXNC1, POLR1A, PPP2R1B, PPP2R2D, PPP3CA, PPWD1, PRDM1, PREPL, PRKDC, PRPF6, PRRC2C, PRRX1, PSMB1, PTPN13, PTPN3, PWWP3A, RAB11A, RAB32, RAC1,
RAI14, RALGPS2, RAP2B, RASA1, RASA2, RASD1, RASGRP3, RBM12B, RBM6, RCOR1, RCOR3, RER1, REV3L, RGS1, RHEBL1, RHOB, RIOK3, RNF122, RNF138, RNF168, RNF220, RORA, RPA2, RRAGD, RRM2,
RUNX2, SAMD4A, SAMTOR, SCML1, SEC23A, SEC23IP, SEC24A, SEC31A, SEMA3A, SERINC3, SEZ6L, SFT2D2, SFXN1, SH2B3, SIAH1, SIDT2, SLC12A6, SLC20A1, SLC25A36, SLC35D1, SLC41A2, SLCO5A1, SMARCA5, SMARCAD1, SMG1,
SNTB2, SOCS1, SOCS3, SOX4, SP3, SPATA13, SPCS3, SRSF11, SRSF7, SSBP2, SSR3, STK17B, STK35, STRIP1, SUCO, SURF4, SYNGR3, TAOK1, TAOK3, TASOR, TASOR2, TECPR1, TENT5A, TET3, TFPI2,
TLCD4, TM4SF1, TMCC1, TMED10, TMEM131, TMEM182, TMEM184C, TMEM87B, TNRC6A, TP53INP1, TPM4, TPRG1L, TRAPPC2, TRIAP1, TRIM23, TRIM44, TRIP12, TSPAN2, TSPYL4, UBE2K, UBE2V2, UBE3C, URGCP, USP34, USP46,
VEGFC, WDFY2, WDR5, WWTR1, XPO1, XPOT, XRN1, YWHAG, YWHAZ, ZBTB18, ZBTB25, ZBTB7A, ZC3H12C, ZCCHC14, ZCCHC2, ZDHHC21, ZFX, ZNF100, ZNF33A, ZNF480, ZNF516, ZNF521, ZNF746, ZNF791

microRNA: hsa-miR-30d-5p
